Organism: Homo sapiens
Source: CellChatDB complex, pathway

Members (12):
1. IGF1, IGF1R, IGF2, IGF2R, IGFBP1, IGFBP2, IGFBP3, IGFBP4, IGFBP5, IGFBP6, IGFL3, IGFLR1

Category: IGF